5-phospho-alpha-D-ribose 1-diphosphate biosynthesis in Halalkalibacterium halodurans (strain ATCC BAA-125 / DSM 18197 / FERM 7344 / JCM 9153 / C-125) (Bacillus halodurans)

Class: Metabolic intermediate biosynthesis

Sub-pathway: 5-phospho-alpha-D-ribose 1-diphosphate from D-ribose 5-phosphate (route I)
Step 1 of 1: Ribose-phosphate pyrophosphokinase, gene prs (BH0066), UniProt Q9KGJ5, EC 2.7.6.1
  D-ribose 5-phosphate + ATP = 5-phospho-alpha-D-ribose 1-diphosphate + AMP + H(+) [RHEA:15609]
  Cofactors: Mg(2+)
  Location: Cytoplasm
  Evidence for the pathway: by sequence model
